# NsrR - Vibrionales

Organism: Vibrionales
Source: RegPrecise 3
Regulator type: Transcription factor
Regulation mode: repressor
Genomes: Vibrio vulnificus CMCP6 (3 genes); Vibrio parahaemolyticus RIMD 2210633 (3 genes); Photobacterium profundum SS9 (6 genes); Vibrio fischeri ES114 (4 genes); Vibrio angustum S14 (5 genes); Vibrio salmonicida LFI1238 (4 genes); Vibrio splendidus LGP32 (2 genes); Vibrio harveyi ATCC BAA-1116 (4 genes)
Most common sites: GTTGTATCTCAAATGTATC, GATACATTTGAGATACAAC, CATGTATTTTTTATGCATG, CATGCATTACAAATACAAC, GTTGTATTTGTAATGCATG, CATGCATAAAAAATACATG

Regulated gene orthologs, most conserved first:
- nsrR (Nitrite-sensitive transcriptional repressor NsrR): 8 of 8 genomes (VV1_1302, VP2808, PBPRA3342, VF_2315, VAS14_18794, VSAL_I2769, VS_0945, VIBHAR_00086)
- nnrS (NnrS protein involved in response to NO): 8 of 8 genomes (VV1_1781, VP2390, PBPRB0907, VF_A0439, VAS14_11974, VSAL_II0720, VS_0946, VIBHAR_03317)
- hmp (Flavohemoprotein (Hemoglobin-like protein) (Flavohemoglobin) (Nitric oxide dioxygenase) (EC 1.14.12.17)): 7 of 8 genomes (VV1_1301, VP2809, PBPRA3343, VF_2316, VAS14_18799, VSAL_I2770, VIBHAR_00087)
- aox (Alternative oxidase 2, mitochondrial precursor (EC 1.-.-.-)): 4 of 8 genomes (VF_0578, VAS14_04708, VSAL_I0677, VIBHAR_00951)
- norV (Anaerobic nitric oxide reductase flavorubredoxin): 1 of 8 genomes (PBPRA1144)
- tehB (putative tellurite resistance protein B): 1 of 8 genomes (PBPRA2631)
- norR2 (Sigma-54 dependent nitrosative stress transcriptional regulator NorR): 1 of 8 genomes (VAS14_14734)

Biological process: Nitrosative stress response
Effector: Nitric oxide
Regulator family: Rrf2
